A human gene variant entry

## Variations
* mutations; OmimVar: 146928

## Networks
* Chemokine signaling (nt06533)

## Diseases
* WHIM syndrome (H00097)

The variant described above: CXCR2 mutation
KEGG variant 3579v1, Homo sapiens
Type: Loss of function
Gene: CXCR2  C-X-C motif chemokine receptor 2

## References
* Auer PL et al. Rare and low-frequency coding variants in CXCR2 and other genes are associated with hematological traits. Nat Genet 46:629-34 (2014) doi:10.1038/ng.2962
